# syntaxin 6
KEGG ortholog K08498
Symbol: STX6

[Pathways]
- SNARE interactions in vesicular transport (map04130)

[Functional classification]
- KEGG Orthology (KO) > Brite Hierarchies > Protein families: genetic information processing > Membrane trafficking
- Membrane trafficking > SNARE > SNAP-25[C] (Qc) > STX6

[Genes in model organisms]
- Homo sapiens (human): STX6, STX10
- Mus musculus (house mouse): Stx6
- Drosophila melanogaster (fruit fly): Syx6
- Caenorhabditis elegans (nematode): syx-6
- Rattus norvegicus (rat): Stx6
- Danio rerio (zebrafish): stx6

[References]
- Martin-Martin B et al. Co-expression of several human syntaxin genes in neutrophils and differentiating HL-60 cells: variant isoforms and detection of syntaxin 1. J Leukoc Biol 65:397-406 (1999) doi:10.1002/jlb.65.3.397
